ascofuranone
Rattus norvegicus, Comparative Toxicogenomics Database, MeSH C006640

Interactions in context:
- ascofuranone inhibits the reaction [Tetradecanoylphorbol Acetate results in increased secretion of MMP9 protein] (PMID 17114644)
